Cell wall integrity and stress response component 2 (WSC2, UniProt P53832)

Organism: Saccharomyces cerevisiae S288C

Function:
Sensor-transducer of the stress-activated PKC1-MPK1 signaling pathway; involved in maintenance of cell wall integrity and recovery from heat shock; required for the arrest of secretion response; WSC2 has a paralog, WSC3, that arose from the whole genome duplication. - Yeast Genome

Regulation:
Cell wall integrity and stress response component 2 activates (+) RHO1 GDP-GTP exchange protein 2
Cell wall integrity and stress response component 2 activates (+) RHO1 GDP-GTP exchange protein 1